FBXW11: innate immunity interactions
Curated in InnateDB. Organism: Homo sapiens.

- CUL1 physically associates with FBXW11 (physical association). anti tag coimmunoprecipitation, epithelial cell, embryonic kidney cell line, PMID 21145461
- NEDD8 physically associates with FBXW11 (physical association). anti tag coimmunoprecipitation, epithelial cell, embryonic kidney cell line, PMID 21145461